Caption: Cannabidiol interactions with oxidative stress and inflammation.
Paper: Potential role of cannabidiol in Parkinson’s disease by targeting the WNT/β-catenin pathway, oxidative stress and inflammation. Alexandre Vallée, et al. Aging (Albany NY). 2021 Apr 15;13(7):10796-10813. PMC8064164, F2
Pathway figure: Role of cannabidiol in Parkinson’s disease by targeting the WNT/Beta-catenin pathway, oxidative stress and inflammation
